# phosphomannomutase / phosphoglucomutase
KEGG ortholog K15778
Symbol: pmm-pgm
EC: 5.4.2.8, 5.4.2.2

## Reactions catalysed
D-Glucose 1-phosphate <=> alpha-D-Glucose 6-phosphate (R00959)
alpha-D-Ribose 1-phosphate <=> D-Ribose 5-phosphate (R01057)
D-Mannose 6-phosphate <=> D-Mannose 1-phosphate (R01818)
D-Glucose 1-phosphate <=> D-Glucose 6-phosphate (R08639)

## Pathways
Glycolysis / Gluconeogenesis (map00010)
Pentose phosphate pathway (map00030)
Fructose and mannose metabolism (map00051)
Galactose metabolism (map00052)
Purine metabolism (map00230)
Starch and sucrose metabolism (map00500)
Amino sugar and nucleotide sugar metabolism (map00520)
Streptomycin biosynthesis (map00521)
Metabolic pathways (map01100)
Biosynthesis of secondary metabolites (map01110)
Microbial metabolism in diverse environments (map01120)
Biosynthesis of nucleotide sugars (map01250)

## Modules
UDP-Glc biosynthesis, Glc => UDP-Glc (M00549)
Glycogen degradation, glycogen => glucose-6P (M00855)
GDP-Man biosynthesis, Fru-6P => GDP-Man (M01000)
GDP-D-Rha4N biosynthesis, Fru-6P => GDP-D-Rha4N (M01006)
GDP-Man biosynthesis, Man => GDP-Man (M01015)

## Functional classification
Enzymes > 5. Isomerases > 5.4  Intramolecular transferases > 5.4.2  Phosphotransferases (phosphomutases) > 5.4.2.2  phosphoglucomutase (alpha-D-glucose-1,6-bisphosphate-dependent)
Enzymes > 5. Isomerases > 5.4  Intramolecular transferases > 5.4.2  Phosphotransferases (phosphomutases) > 5.4.2.8  phosphomannomutase

## Genes in model organisms
Pseudomonas aeruginosa PAO1: algC

## Cross-references
COG: COG1109
GO: 0004615 0004614

## References
Akutsu J et al. Characterization of a thermostable enzyme with phosphomannomutase/phosphoglucomutase activities from the hyperthermophilic archaeon Pyrococcus horikoshii OT3. J Biochem 138:159-66 (2005) doi:10.1093/jb/mvi115
